EC 2.7.4.27: [pyruvate, phosphate dikinase]-phosphate phosphotransferase (BRENDA)
Reaction: [pyruvate, phosphate dikinase] phosphate + phosphate = [pyruvate, phosphate dikinase] + diphosphate
Class: Transferases > Transferring phosphorus-containing groups > Phosphotransferases with a phosphate group as acceptor
Synonyms: AtRP1, bifunctional regulatory protein of pyruvate,orthophosphate dikinase, C4 chloroplast PPDK, C4ppdk, PDRP, PDRP1, PPDK regulatory protein, pyruvate orthophosphate dikinase regulatory protein, pyruvate, orthophosphate dikinase regulatory protein, pyruvate, orthophosphate dikinase regulatory protein 1, pyruvate,orthophosphate dikinase regulatory protein, pyruvate,Pi dikinase regulatory protein

Protein:
- Zea mays, Oryza sativa [Smith 1994, Chastain 2000, Burnell 2006, Chastain 2006, Burnell 1984, Roeske 1987]
- cv. Dekalb XL81; Zea mays [Burnell 1985]
- LOC100279565 (A0A1D6IDV8), PDRP1 (Q195N6) (LOC100279565 (A0A1D6IDV8): isoform PDRP2, cf. EC 2.7.11.32; PDRP1 (Q195N6): isoform PDRP1, cf. EC 2.7.11.32); Zea mays [Chastain 2018]
- PDRP1 (Q195N6) (gene PDRP1); Zea mays [Jiang 2016]
- PDRP1 (Q195N6) (isozyme C4 chloroplast PPDK, i.e. C4ppdk, gene PDRP1); Zea mays [Chen 2014]
- RP1 (O49562); Arabidopsis thaliana [Chastain 2008]

Reaction and mechanism:
- [pyruvate, phosphate dikinase] phosphate + phosphate = [pyruvate, phosphate dikinase] + diphosphate (enzyme PDRP contains a single active site that catalyzes both phosphorylation and dephosphorylation, cf. EC 2.7.11.32. Catalytic mechanism of PPDK regulatory protein, overview); Zea mays [Jiang 2016]

Natural substrates and products:
- pyruvate orthophosphate dikinase regulatory protein, PDRP, is a bifunctional enzyme that catalyzes both phosphorylation and dephosphorylation of the pyruvate orthophosphate dikinase. Enzyme PDRP uses ADP as the phosphoryl donor for kinase activity, and employs a phosphate-dependent, diphosphate-forming dephosphorylation mechanism; Zea mays [Jiang 2016]
- [pyruvate, phosphate dikinase] phosphate + phosphate -> [pyruvate, phosphate dikinase] + diphosphate; Zea mays [Jiang 2016]
- [pyruvate, phosphate dikinase] phosphate + phosphate -> [pyruvate, phosphate dikinase] + diphosphate (product: reversible phosphorylation at Thr527 by maize pyruvate orthophosphate dikinase regulatory protein. The level of C4PPDK phosphorylated at Ser528 is much lower than that at Thr527 in maize leaves, meaning that phosphorylation at Ser528 is not as important as at Thr527 for the regulation of PPDK activity. The bifunctional enzyme exhibits kinase activity, EC 2.7.11.32, and dephosphorylation activity, EC 2.7.4.27); Zea mays [Chen 2014]

Substrates and products:
- isoform PDRP2 lacks the PPDK-P dephosphorylation activity of the PDRP1 isoform except when PDRP2 in the assays is elevated 5- to 10fold; Zea mays [Chastain 2018]
- [pyruvate, phosphate dikinase] phosphate + phosphate -> [pyruvate, phosphate dikinase] + diphosphate (product: reversible phosphorylation by maize pyruvate orthophosphate dikinase regulatory protein. Residues Thr527 and Ser528, but not Thr309 and Ser506, are targets of PDRP. The bifunctional enzyme exhibits kinase activity, EC 2.7.11.32, and dephosphorylation activity, EC 2.7.4.27); Zea mays [Chen 2014]
- [pyruvate, phosphate dikinase] phosphate + phosphate -> [pyruvate, phosphate dikinase] + diphosphate (product: reversible phosphorylation by maize pyruvate orthophosphate dikinase regulatory protein. The bifunctional enzyme exhibits kinase activity, EC 2.7.11.32, and dephosphorylation activity, EC 2.7.4.27); Zea mays [Jiang 2016]
- [pyruvate, phosphate dikinase] phosphate + phosphate -> pyruvate, phosphate dikinase + diphosphate; Zea mays [Chastain 2018]
- [pyruvate, phosphate dikinase] phosphate + phosphate -> pyruvate, phosphate dikinase + diphosphate (His458 and Thr456 phosphorylated (inactive), strict requirement for the threonyl phosphate, unable to dephosphorylate Ser-P at this same position; product: His458 phosphorylated (active)); Arabidopsis thaliana [Chastain 2008]
- [pyruvate, phosphate dikinase] phosphate + phosphate -> pyruvate, phosphate dikinase + diphosphate (Thr residue phosphorylated (inactive); product: active); Oryza sativa [Chastain 2006]
- [pyruvate, phosphate dikinase] phosphate + phosphate -> pyruvate, phosphate dikinase + diphosphate (Thr456 and His458 phosphorylated (inactive); product: His458 phosphorylated (active)); Zea mays [Burnell 2006]
- [pyruvate,phosphate dikinase]phosphate + phosphate -> pyruvate,phosphate dikinase + diphosphate (His458 and Thr456 phosphorylated (inactive); product: His458 phosphorylated (active)); Zea mays [Chastain 2000]
- [pyruvate,phosphate dikinase]phosphate + phosphate -> pyruvate,phosphate dikinase + diphosphate (Thr456 phosphorylated (inactive); product: active); Zea mays [Smith 1994]
- [pyruvate,phosphate dikinase]phosphate + phosphate => pyruvate,phosphate dikinase + diphosphate (Thr residue phosphorylated (inactive); product: active); Zea mays [Roeske 1987]
- [pyruvate,Pi dikinase]phosphate + phosphate -> pyruvate,Pi dikinase + diphosphate (a His residue and a Thr residue phosphorylated (inactive); product: one His residue phosphorylated (active)); Zea mays [Burnell 1984]
- [pyruvate,Pi dikinase]phosphate + phosphate -> pyruvate,Pi dikinase + diphosphate (phosphorylated at a Thr residue, inactive, additionally catalytically phosphorylated substrate (at His residue) is a much poorer substrate; product: active); Zea mays [Burnell 1985]

Metals and ions:
- Mg2+; Zea mays [Burnell 1985]
- Mg2+ (required); Zea mays [Jiang 2016]

Inhibitors (-):
- 2-nitro-5-thiocyanatobenzoate; Zea mays [Roeske 1987]
- ADP; Zea mays [Burnell 1984]
- ADP (competitive to substrate [pyruvate,Pi dikinase]phosphate (phosphorylated at a Thr residue)); Zea mays [Burnell 1985]
- ADP-beta-S (competitive to substrate [pyruvate,Pi dikinase]phosphate (phosphorylated at a Thr residue)); Zea mays [Burnell 1985]
- AMP; Zea mays [Burnell 1984]
- AMP (competitive to phosphate); Zea mays [Burnell 1985]
- CDP; Zea mays [Burnell 1985]
- Cibacron blue (competitive to substrate [pyruvate,Pi dikinase]phosphate (phosphorylated at a Thr residue)); Zea mays [Burnell 1985]
- diphosphate (competitive to substrate [pyruvate,Pi dikinase]phosphate (phosphorylated at a Thr residue)); Zea mays [Burnell 1985]
- GDP; Zea mays [Burnell 1985]
- Phenylglyoxal; Zea mays [Roeske 1987]
- pyridoxal 5'-phosphate; Zea mays [Roeske 1987]
- pyruvate,Pi dikinase phosphorylated at a His residue (competitive to substrate [pyruvate,Pi dikinase]phosphate (phosphorylated at a Thr residue)); Zea mays [Burnell 1985]

Ki:
- 0.005 mM for Cibacron blue (pH 8.3, temperature not specified in the publication); Zea mays [Burnell 1985]
- 0.08 mM for ADP-beta-S (Ki-value below 0.08 mM, pH 8.3, temperature not specified in the publication); Zea mays [Burnell 1985]
- 0.085 mM for ADP (pH 8.3, temperature not specified in the publication); Zea mays [Burnell 1985]
- 0.16 mM for diphosphate (pH 8.3, temperature not specified in the publication); Zea mays [Burnell 1985]
- 0.4 mM for AMP (pH 8.3, temperature not specified in the publication); Zea mays [Burnell 1985]
- 1.7 mM for pyridoxal 5'-phosphate (pH 8.3, 30°C); Zea mays [Roeske 1987]

KM:
- 0.0007 mM for [pyruvate,Pi dikinase]phosphate (phosphorylated at a Thr residue, pH 8.3, temperature not specified in the publication); Zea mays [Burnell 1985]
- 0.65 mM for phosphate (pH 8.3, temperature not specified in the publication); Zea mays [Burnell 1985]
- 0.67 mM for phosphate (pH 8.3., 30°C); Zea mays [Roeske 1987]

Function:
- PDRP forms a compact homodimer in which each protomer contains two separate N-terminal and C-terminal domains. The C-terminal domain includes several key elements for performing both phosphorylation and dephosphorylation activities: the phosphate binding loop (P-loop) for binding the ADP and inorganic phosphate substrates, residues Lys274 and Lys299 for neutralizing the negative charge, and residue Asp277 for protonating and deprotonating the target Thr residue of PPDK to promote nucleophilic attack. The N-terminal domain shares the same protein fold as the C-terminal domain and also includes a putative P-loop with AMP bound but lacking enzymatic activities. This loop may participate in the interaction with and regulation of enzyme PPDK. The N-terminal domain has conserved intramolecular and intermolecular disulfide bonds for PDRP dimerization. Three-dimensional structure analysis, overview; Zea mays [Jiang 2016]
- the two hydrogen bonds between the highly conserved residues Ser528 and Gly525 are required for enzyme PDRP-mediated phosphorylation of the active site residue Thr527 of PPDK; Zea mays [Chen 2014]
- evolution (PDRP shares no significant sequence similarity with other protein kinases or phosphatases); Zea mays [Jiang 2016]
- evolution (two loci for PPDK genes in maize chromosomes: one locus can transcribe two overlapping genes (C4 chloroplast PPDK [C4ppdk] and cytosolic PPDK [CyppdkZm1]) that are divergent at their 5' ends owing to different transcription initiation sites, isozyme sequences comparisons, the two peptides differ by 42 D, overview); Zea mays [Chen 2014]
- physiological function (PPDK regulatory protein (PDRP) regulates the inorganic phosphate-dependent activation and ADP-dependent inactivation of PPDK by reversible phosphorylation. Pyruvate orthophosphate dikinase (PPDK) is one of the most important enzymes in C4 photosynthesis); Zea mays [Jiang 2016]
- physiological function (in C4 plants, pyruvate orthophosphate dikinase (PPDK) activity is tightly dark/light regulated by reversible phosphorylation of an active-site threonine residue catalyzed by PPDK regulatory protein (PDRP). Phosphorylation and dephosphorylation of PPDK lead to its inactivation and activation of PPDK, respectively. Light intensity rather than the light/dark transition regulates PPDK activity by modulating the reversible phosphorylation at Thr527 of PPDK in Zea mays. The amount of unphosphorylated PPDK involved in C4 photosynthesis is strictly controlled by light intensity, despite the high levels of PPDK protein that accumulate in mesophyll chloroplasts. The regulation of maize plastid PPDK isoform (C4PPDK) activity is complex, overview); Zea mays [Chen 2014]

Localisation:
- chloroplast; Arabidopsis thaliana, Zea mays [Chastain 2008, Jiang 2016, Chastain 2018]
- chloroplast (mesophyll-chloroplast stroma); Zea mays [Smith 1994]
- chloroplast (the enzyme contains a transit peptide cleavage site); Zea mays [Chen 2014]

Source tissue:
- green tissues; Arabidopsis thaliana [Chastain 2008]
- bundle sheath (isoform PDRP2 is strictly expressed in bundle sheath strand cells); Zea mays [Chastain 2018]
- leaf; Zea mays [Smith 1994, Chastain 2000, Burnell 2006, Burnell 1984, Jiang 2016, Chastain 2018]
- leaf (isozyme C4ppdk is specifically expressed in maize leaves); Zea mays [Chen 2014]
- mesophyll (isoform PDRP1 is strictly expressed in mesophyll cells); Zea mays [Chastain 2018]
- seed; Oryza sativa [Chastain 2006]

Post-translational modification:
- proteolytic modification (the enzyme contains a transit peptide cleavage site); Zea mays [Chen 2014]
- side-chain modification (N-terminal acetylation of nucleus-encoded chloroplast proteins in the cytosol, e.g. of isozyme C4 chloroplast PPDK, is required for proper chloroplast characteristics, such as the stability and/or import competence of organellar precursor proteins); Zea mays [Chen 2014]

Variants:
- G525A (site-directed mutagenesis of a C4PPDK phosphorylation site); Zea mays [Chen 2014]
- G525P (site-directed mutagenesis of a C4PPDK phosphorylation site); Zea mays [Chen 2014]
- H529A (site-directed mutagenesis of a C4PPDK phosphorylation site); Zea mays [Chen 2014]
- S506A (site-directed mutagenesis of a C4PPDK phosphorylation site); Zea mays [Chen 2014]
- S528A (site-directed mutagenesis of a C4PPDK phosphorylation site); Zea mays [Chen 2014]
- S528C (site-directed mutagenesis of a C4PPDK phosphorylation site); Zea mays [Chen 2014]
- S528D (site-directed mutagenesis of a C4PPDK phosphorylation site); Zea mays [Chen 2014]
- S528T (site-directed mutagenesis of a C4PPDK phosphorylation site); Zea mays [Chen 2014]
- S528Y (site-directed mutagenesis of a C4PPDK phosphorylation site); Zea mays [Chen 2014]
- T309A (site-directed mutagenesis of a C4PPDK phosphorylation site); Zea mays [Chen 2014]
- T527A (site-directed mutagenesis of a C4PPDK phosphorylation site); Zea mays [Chen 2014]
- T527D (site-directed mutagenesis of a C4PPDK phosphorylation site); Zea mays [Chen 2014]

Subunits:
- x * 40000, SDS-PAGE; Zea mays [Burnell 2006]
- x * 45000, SDS-PAGE; Zea mays [Burnell 1985, Chastain 2018]
- homodimer (2 * 48000, SDS-PAGE, gel filtration, pH 7.0-7.5); Zea mays [Smith 1994]
- homodimer (90000 at pH 7.5); Zea mays [Roeske 1987]
- homodimer (enzyme PDRP forms a compact homodimer in which each protomer contains two separate N-terminal and C-terminal domains. The N-terminal domain has conserved intramolecular and intermolecular disulfide bonds for enzyme PDRP dimerization. Three-dimensional structure analysis, overview. The C-terminal domain is the site of both kinase and diphosphorylase activities); Zea mays [Jiang 2016]
- homotetramer (180000 at pH 8.3); Zea mays [Roeske 1987]
- homotetramer (4 * 48000, SDS-PAGE, gel filtration, pH 8.3); Zea mays [Smith 1994]

Molecular weight:
- 180000 Da (180000 at pH 8.3); Zea mays [Roeske 1987]
- 180000 Da (gel filtration, pH 8.3); Zea mays [Smith 1994]
- 180000 Da (pH 8.3, gel filtration); Zea mays [Burnell 1985]
- 40000 Da (x * 40000, SDS-PAGE); Zea mays [Burnell 2006]
- 45000 Da (x * 45000, SDS-PAGE); Zea mays [Burnell 1985]
- 48000 Da (2 * 48000, SDS-PAGE, gel filtration, pH 7.0-7.5); Zea mays [Smith 1994]
- 48000 Da (4 * 48000, SDS-PAGE, gel filtration, pH 8.3); Zea mays [Smith 1994]
- 90000 Da (90000 at pH 7.5); Zea mays [Roeske 1987]
- 90000 Da (gel filtration, pH 7.0-7.5); Zea mays [Smith 1994]
- 90000 Da (pH 7.5, gel filtration); Zea mays [Burnell 1985]

pH optimum:
- 8 (dephosphorylation assay at); Zea mays [Jiang 2016]
- 8.1 (broad optimum pH 7.8-8.4, 68% activity at pH 7.2); Zea mays [Burnell 1985]
- 8.3 (kinase assay at); Zea mays [Jiang 2016]

Temperature optimum:
- 30 °C (asay at); Zea mays [Jiang 2016]

Stability:
- stabilized at 25°C by phosphate, ATP, Blue Dextran and Cibacron blue; Zea mays [Burnell 1985]

Crystal structure:
- purified apoenzyme, mixing of 10 mg/m protein with a well solution containing 1.0 M K/Na tartrate, 0.1 M MOPS, pH 8.0, 1% dioxane, 1 mM AMP, and 2 mM Mg2+,.X-ray diffraction structure determination and analysis at 3.2 A resolution; Zea mays [Jiang 2016]

Cloning:
- His-tagged and GFP-fusion proteins expressed in Escherichia coli BL21(DE3); Arabidopsis thaliana [Chastain 2008]
- His-tagged protein expressed in Escherichia coli NM522; Zea mays [Burnell 2006]
- recombinant overexpression of His-tagged wild-type and mutant enzymes in Escherichia coli strain BL21 (DE3) RIL; Zea mays [Chen 2014]
- recombinant overexpression of wild-type and mutant enzymes in Escherichia coli strain BL21 (DE3) RIL; Zea mays [Jiang 2016]

Purification:
- ammonium sulfate precipitation, dye ligand chromatography (agarose-Blue Dextran), gel filtration; Zea mays [Burnell 1985]
- immobilized metal ion affinity chromatography (Ni2+); Zea mays, Arabidopsis thaliana [Burnell 2006, Chastain 2008]
- partially purified; Zea mays [Burnell 1984]
- partially purified, ammonium sulfate precipitation, dye ligand chromatography (Blue-Sepharose, agarose-blue dextran), gel filtration; Zea mays [Roeske 1987]
- partially purified, ammonium sulfate precipitation, dye-ligand chromatography (Blue Sepharose), gel filtration, anion exchange chromatography; Zea mays [Smith 1994]
- recombinant wild-type and mutant enzymes from Escherichia coli strain BL21 (DE3) RIL by nickel affinity chromatography; Zea mays [Jiang 2016]

Names used:
- AtRP1; Arabidopsis thaliana [Chastain 2008]
- bifunctional regulatory protein of pyruvate,orthophosphate dikinase; Zea mays [Roeske 1987]
- C4 chloroplast PPDK; Zea mays [Chen 2014]
- C4ppdk; Zea mays [Chen 2014]
- GRMZM2G004880; Zea mays [Chastain 2018]
- GRMZM2G131286; Zea mays [Chastain 2018]
- PDRP; Zea mays [Chen 2014, Jiang 2016]
- PDRP1; Zea mays [Chen 2014, Jiang 2016]
- PDRP1 (EC 2.7.11.32); Zea mays [Chastain 2018]
- PDRP2; Zea mays [Chastain 2018]
- PDRP2 (cf. EC 2.7.11.32); Zea mays [Chastain 2018]
- PPDK regulatory protein; Oryza sativa, Zea mays [Chastain 2006, Chen 2014, Jiang 2016]
- PPDK regulatory protein (bifunctional serine/threonine kinase-phosphatase); Zea mays [Burnell 2006]
- pyruvate orthophosphate dikinase regulatory protein; Zea mays [Jiang 2016]
- pyruvate, orthophosphate dikinase regulatory protein; Oryza sativa [Chastain 2006]
- pyruvate, orthophosphate dikinase regulatory protein 1 (bifunctional protein kinase/protein phosphatase); Arabidopsis thaliana [Chastain 2008]
- pyruvate,orthophosphate dikinase regulatory protein; Zea mays [Smith 1994]
- pyruvate,Pi dikinase regulatory protein; Zea mays [Burnell 1984]
- pyruvate,Pi dikinase regulatory protein (bifunctional, catalyses phosphorylation and dephosphorylation of pyruvate,Pi dikinase); Zea mays [Burnell 1985]

References:
[Smith 1994] Smith, C.M.; Duff, S.M.; Chollet, R. Partial purification and characterization of maize-leaf pyruvate, orthophosphate dikinase regulatory protein: a low-abundance, mesophyll-chloroplast stromal protein (1994), Arch. Biochem. Biophys., 308, 200-206.
[Chastain 2000] Chastain, C.J.; Botschner, M.; Harrington, G.E.; Thompson, B.J.; Mills, S.E.; Sarath, G.; Chollet, R. Further analysis of maize C(4) pyruvate,orthophosphate dikinase phosphorylation by its bifunctional regulatory protein using selective substitutions of the regulatory Thr-456 and catalytic His-458 residues (2000), Arch. Biochem. Biophys., 375, 165-170.
[Burnell 2006] Burnell, J.N.; Chastain, C.J. Cloning and expression of maize-leaf pyruvate, Pi dikinase regulatory protein gene (2006), Biochem. Biophys. Res. Commun., 345, 675-680.
[Chastain 2006] Chastain, C.J.; Heck, J.W.; Colquhoun, T.A.; Voge, D.G.; Gu, X.Y. Posttranslational regulation of pyruvate, orthophosphate dikinase in developing rice (Oryza sativa) seeds (2006), Planta, 224, 924-934.
[Chastain 2008] Chastain, C.J.; Xu, W.; Parsley, K.; Sarath, G.; Hibberd, J.M.; Chollet, R. The pyruvate, orthophosphate dikinase regulatory proteins of Arabidopsis possess a novel, unprecedented Ser/Thr protein kinase primary structure (2008), Plant J., 53, 854-863.
[Burnell 1984] Burnell, J.; Hatch, M. Regulation of C4 photosynthesis: Identification of a catalytically important histidine residue and its role in the regulation of pyruvate,Pi dikinase (1984), Arch. Biochem. Biophys., 231, 175-182.
[Burnell 1985] Burnell, J.; Hatch, M. Regulation of C4 photosynthesis: Purification and properties of the protein catalyzing ADP-mediated inactivation and Pi-mediated activation of pyruvate,Pi dikinase (1985), Arch. Biochem. Biophys., 237, 490-503.
[Roeske 1987] Roeske, C.; Chollet, R. Chemical modification of the bifunctional regulatory protein of maize leaf pyruvate,orthophosphate dikinase. Evidence for two distinct active sites (1987), J. Biol. Chem., 262, 12575-12582.
[Chen 2014] Chen, Y.B.; Lu, T.C.; Wang, H.X.; Shen, J.; Bu, T.T.; Chao, Q.; Gao, Z.F.; Zhu, X.G.; Wang, Y.F.; Wang, B.C. Posttranslational modification of maize chloroplast pyruvate orthophosphate dikinase reveals the precise regulatory mechanism of its enzymatic activity (2014), Plant Physiol., 165, 534-549.
[Jiang 2016] Jiang, L.; Chen, Y.B.; Zheng, J.; Chen, Z.; Liu, Y.; Tao, Y.; Wu, W.; Chen, Z.; Wang, B.C. Structural basis of reversible phosphorylation by maize pyruvate orthophosphate dikinase regulatory protein (2016), Plant Physiol., 170, 732-741.
[Chastain 2018] Chastain, C.J.; Baird, L.M.; Walker, M.T.; Bergman, C.C.; Novbatova, G.T.; Mamani-Quispe, C.S.; Burnell, J.N. Maize leaf PPDK regulatory protein isoform-2 is specific to bundle sheath chloroplasts and paradoxically lacks a Pi-dependent PPDK activation activity (2018), J. Exp. Bot., 69, 1171-1181 .